Organism: Homo sapiens

Receptors in cell-cell communication lists:
1. CATSPER1+CATSPERB: listed by CellChatDB v2, CellPhoneDB v5; Progesterone signalling; non-protein signaling; Signaling by Progesterone; ligand-receptor
2. CATSPER1+CATSPERD: listed by CellChatDB v2, CellPhoneDB v5; Progesterone signalling; non-protein signaling; Signaling by Progesterone; ligand-receptor
3. CATSPER2+CATSPERB: listed by CellChatDB v2, CellPhoneDB v5; Progesterone signalling; non-protein signaling; Signaling by Progesterone; ligand-receptor
4. CATSPER2+CATSPERD: listed by CellChatDB v2, CellPhoneDB v5; Progesterone signalling; non-protein signaling; Signaling by Progesterone; ligand-receptor
5. CATSPER3+CATSPERB: listed by CellChatDB v2, CellPhoneDB v5; Progesterone signalling; non-protein signaling; Signaling by Progesterone; ligand-receptor
6. CATSPER3+CATSPERD: listed by CellChatDB v2, CellPhoneDB v5; Progesterone signalling; non-protein signaling; Signaling by Progesterone; ligand-receptor
7. CATSPER4+CATSPERB: listed by CellChatDB v2, CellPhoneDB v5; Progesterone signalling; non-protein signaling; Signaling by Progesterone; ligand-receptor
8. CATSPER4+CATSPERD: listed by CellChatDB v2, CellPhoneDB v5; Progesterone signalling; non-protein signaling; Signaling by Progesterone; ligand-receptor
9. PGR (Progesterone receptor): listed by CellPhoneDB v5; Signaling by Progesterone; ligand-receptor

Ligand: Progesterone (made or released through HSD3B1)